5 reactions in ModelSEED biochemistry, ordered through shared intermediates.

1. rxn44155 | unnamed reaction | NADPH + O2 + H+ + Bisphenol A => H2O + NADP + 1,2-Bis(4-hydroxyphenyl)-2-propanol | EC 1.14.13.M17
2. rxn04694 | R06885 | 1,2-Bis(4-hydroxyphenyl)-2-propanol <=> H2O + 4,4'-Dihydroxy-alpha-methylstilbene | EC 4.2.1.-; dG'0 1.6 +/- 0.5 kcal/mol (eQuilibrator)
3. rxn46742 | unnamed reaction | H2O + O2 + 4,4'-Dihydroxy-alpha-methylstilbene => H+ + 4-Hydroxybenzoate + S-1-(4-hydroxyphenyl)-ethanol
4. rxn00962 | 4-hydroxybenzoate,NADPH:oxygen oxidoreductase (3-hydroxylating) | NADPH + O2 + H+ + 4-Hydroxybenzoate => H2O + NADP + Protocatechuate | EC 1.14.13.2, 1.14.13.33
5. rxn25871 | RXN-9832.c | NAD + S-1-(4-hydroxyphenyl)-ethanol <=> NADH + H+ + 4'-Hydroxyacetophenone | EC 1.1.1.-; dG'0 6.2 +/- 0.3 kcal/mol (eQuilibrator)

Name of this MetaCyc pathway: bisphenol A degradation
Classes: Phenolic Compound Degradation; Aromatic Compound Degradation; Degradation/Utilization/Assimilation